Ctnnb1
Organism: Mus musculus
Protein name: Catenin beta-1

Receptors in cell-cell communication lists:
1. Abl1 (Tyrosine-protein kinase ABL1): listed by Ding 2016
2. Ar (Androgen receptor): listed by Ding 2016
3. Carm1 (Histone-arginine methyltransferase CARM1): listed by Ding 2016
4. Chuk (Inhibitor of nuclear factor kappa-B kinase subunit alpha): listed by Ding 2016
5. Egfr (Epidermal growth factor receptor): listed by Ding 2016
6. Erbb2 (Receptor tyrosine-protein kinase erbB-2): listed by Ding 2016
7. Fer (Tyrosine-protein kinase Fer): listed by Ding 2016
8. Fyn (Tyrosine-protein kinase Fyn): listed by Ding 2016
9. Gsk3b (Glycogen synthase kinase-3 beta): listed by Ding 2016
10. Hdac6 (Protein deacetylase HDAC6): listed by Ding 2016
11. Hnf4a (Hepatocyte nuclear factor 4-alpha): listed by Ding 2016
12. Ikbkb (Inhibitor of nuclear factor kappa-B kinase subunit beta): listed by Ding 2016
13. Kat2a (Histone acetyltransferase KAT2A): listed by Ding 2016
14. Kat2b (Histone acetyltransferase KAT2B): listed by Ding 2016
15. Kmt2a (Histone-lysine N-methyltransferase 2A): listed by Ding 2016
16. Kmt2d (Histone-lysine N-methyltransferase 2D): listed by Ding 2016
17. Notch1 (Neurogenic locus notch homolog protein 1): listed by Ding 2016
18. Nr5a1 (Steroidogenic factor 1): listed by Ding 2016
19. Pik3r1 (Phosphatidylinositol 3-kinase regulatory subunit alpha): listed by Ding 2016
20. Psen1 (Presenilin-1): listed by Ding 2016
21. Ptprb (Receptor-type tyrosine-protein phosphatase beta): listed by Ding 2016
22. Ptprc (Receptor-type tyrosine-protein phosphatase C): listed by Ding 2016
23. Ptprf (Receptor-type tyrosine-protein phosphatase F): listed by Ding 2016
24. Ptprg (Receptor-type tyrosine-protein phosphatase gamma): listed by Ding 2016
25. Ptprj (Receptor-type tyrosine-protein phosphatase eta): listed by Ding 2016
26. Ptprk (Receptor-type tyrosine-protein phosphatase kappa): listed by Ding 2016
27. Ptpro (Receptor-type tyrosine-protein phosphatase O): listed by Ding 2016
28. Smarca4 (SWI/SNF-related matrix-associated actin-dependent regulator of chromatin subfamily A member 4): listed by Ding 2016